One subsystem of Published model iCB925, a genome-scale metabolic model of an organism that the file does not name: 1 reaction and 2 genes.
The model file names no subsystems; reactions are grouped by the subsystem or pathway that their identifiers have in BiGG, VMH, KEGG or MetaCyc, so a group may be only a fragment of its pathway.

- 2 gthrd + h2o2 <-> gthox + 2 h2o in the cytoplasm. GTHP, encoded by Cbei_0389 or Cbei_0777.

Subsystem: Glutathione metabolism